Panoramic expression levels of differentially expressed genes involved in chlorophyll and carotenoid metabolism
Comprehensive physiological, transcriptomic, and metabolomic analyses revealed the regulation mechanism of evergreen and cold resistance of Pinus koraiensis needles. Yan Li, et al. BMC Plant Biol. 2024;24(NA). PMC11654293, F7

Panoramic expression levels of differentially expressed genes involved in chlorophyll and carotenoid metabolism. (a) Chlorophyll biosynthetic and degradative pathway. (b) Regulatory network of chlorophyll biosynthesis and degradation based on the CytoNCA algorithm. (c) The top 10 hub genes in the regulatory network of chlorophyll biosynthesis and degradation based on the CytoHubba algorithm. (d) Carotenoid biosynthetic and metabolic pathway. (e) Regulatory network of carotenoid biosynthesis and metabolism based on the CytoNCA algorithm. (f) The top 10 hub genes in the regulatory network of carotenoid biosynthesis and metabolism based on the CytoHubba algorithm. The color scale from green to orange indicates expression values ranging from low to high

Text mining of the figure suggests these Homo sapiens genes: CASR, CXADR, PRKAR1A, SPG7, NR1I3, TRIM13, CXADRP1, NF2, POR, VDAC2, CRYGD
